Complex: SEPTIN3A-SEPTIN3B-SEPTIN5 complex
Species: Homo sapiens
Database: CORUM
Description: The expression and distribution patterns of septin 3 isoforms A and B were similar and resembled that of another septin, CDCrel-1. Immunoprecipitation studies revealed that septin 3A, 3B, and CDCrel-1 form a complex in the frontal cortex of human brain. These findings, taken together, suggest that septin 3A and 3B, along with CDCrel-1, play some fundamental role(s) in synaptogenesis and neuronal development. SEPTIN3A (Q9UH03-1) and SEPTIN3B (Q9UH03-2) are splice variants of SEPTIN3.
Functions: synapse assembly; neuron development
Cell line: frontal cortex
Purification: coimmunoprecipitation
Reference: PMID 15200239

Subunits (2):
- SEPTIN3 (septin 3): Neuronal-specific septin-3
- SEPTIN5 (septin 5): Septin-5
